Relations of Homo sapiens ZNF655 in Comparative Toxicogenomics Database, through Pathway Commons
Pathway Commons computed the links between genes from records about chemicals. Many just mean that two genes share a chemical or a treatment in the cited papers.

ZNF655 has its expression controlled by NOG [PMID 27188386].
ZNF655 is affected by Arsenic [PMID 25304211]; CGP 52608 [PMID 28238834]; FR900359 [PMID 37730182]; Lactic Acid [PMID 30851411]; N(alpha)-methyl-L-tryptophan [PMID 31054353]; Resveratrol [PMID 23557933]; Silver [PMID 26014281]; acrolein [PMID 32699268]; alpha-pinene [PMID 32699268]; benzene [PMID 19162166]; benzo[a]pyrene diol epoxide I [PMID 19150397]; caffeine [PMID 35688186]; copper(II) sulfate [PMID 19549813]; diethylstilbestrol [PMID 36621641]; dorsomorphin [PMID 27188386]; ethyl methanesulfonate [PMID 23649840]; geldanamycin [PMID 26705709]; hydrogen peroxide [PMID 18951874]; methyl methanesulfonate [PMID 23649840]; methylmercury chloride [PMID 28001369]; nickel atom [PMID 25583101]; ozone [PMID 32699268]; paracetamol [PMID 21420995]; sunitinib [PMID 31533062]; torcetrapib [PMID 23228038].
ZNF655 is affected by trichostatin A [PMID 26272509, 27188386]; valproic acid [PMID 23179753, 25979313, 29154799]; volatile organic compound [PMID 32699268].
ZNF655 is in a complex with RORA.